lachrymatory-factor synthase
EC 5.3.99.12
Class: Isomerases > Intramolecular oxidoreductases > Other intramolecular oxidoreductases
Systematic name: (E)-alk-1-en-1-SO-peroxol isomerase [(Z)-alkanethial S-oxide-forming]
Also called: LFS

Reaction:
* (E)-alk-1-en-1-SO-peroxol = (Z)-alkanethial oxide

Reactions in KEGG:
* (E)-Alk-1-en-1-SO-peroxol <=> (Z)-Alkanethial oxide (R12914)

Substrates:
* (E)-alk-1-en-1-SO-peroxol

Products:
* (Z)-alkanethial oxide

Comment:
* The enzyme is responsible for production of the irritating lachrymatory factor that is released by onions and related species when they are chopped. It acts on the product of EC 4.4.1.4, alliin lyase. The enzyme from Allium cepa (onion) acts on (E)-prop-1-en-1-SO-peroxol and produces (Z)-propanethial oxide, while the enzyme from Allium siculum (honey garlic) acts on (E)-but-1-en-1-SO-peroxol and produces (Z)-butanethial oxide.

Orthologs:
* lachrymatory-factor synthase (LFS, K25586)

History:
* EC 5.3.99.12 created 2021

References:
* Imai S et al. Plant biochemistry: an onion enzyme that makes the eyes water. Nature 419:685 (2002) PMID:12384686
* Eady CC et al. Silencing onion lachrymatory factor synthase causes a significant change in the sulfur secondary metabolite profile. Plant Physiol 147:2096-106 (2008) PMID:18583530
* Kubec R et al. Applications of direct analysis in real time-mass spectrometry (DART-MS) in Allium chemistry. (Z)-butanethial S-oxide and 1-butenyl thiosulfinates and their S-(E)-1-butenylcysteine S-oxide precursor from Allium siculum. J Agric Food Chem 58:1121-8 (2010) PMID:20047275
